Regulog: SAM-Chlorobi - Chlorobiales
Species: Chlorobiales
Database: RegPrecise 3
Biological process: Methionine metabolism
Regulator family: RF01724
Regulator type: RNA regulatory element
Genomes: Chlorobium limicola DSM 245 (2 genes); Chlorobium phaeobacteroides DSM 266 (2 genes); Prosthecochloris vibrioformis DSM 265 (2 genes); Prosthecochloris aestuarii DSM 271 (2 genes); Pelodictyon luteolum DSM 273 (2 genes); Pelodictyon phaeoclathratiforme BU-1 (2 genes); Chlorobium phaeobacteroides BS1 (2 genes); Chlorobium chlorochromatii CaD3 (2 genes); Chlorobium ferrooxidans DSM 13031 (2 genes); Chlorobaculum parvum NCIB 8327 (2 genes); Chloroherpeton thalassium ATCC 35110 (2 genes)

Regulated gene orthologs, most conserved first:
- metK (S-adenosylmethionine synthetase (EC 2.5.1.6)): 11 of 11 genomes (Clim_1641, Cpha266_0922, Cvib_1121, Paes_0808, Plut_0672, Ppha_2094, Cphamn1_1640, Cag_1547, CferDRAFT_0054, Cpar_0689, Ctha_1913)
- achY (Adenosylhomocysteinase (EC 3.3.1.1)): 11 of 11 genomes (Clim_1642, Cpha266_0921, Cvib_1122, Paes_0807, Plut_0671, Ppha_2095, Cphamn1_1641, Cag_1548, CferDRAFT_0053, Cpar_0688, Ctha_1914)
